Ammonium Chloride
Cyprinus carpio, Comparative Toxicogenomics Database, MeSH D000643

Ammonium Chloride results in decreased expression of mRNA:
- GHR, IGF1, PRL, THRB (PMID 22750116)

Ammonium Chloride results in increased expression of mRNA:
- ATP1A3, COX1 (PMID 22750116)

Ammonium Chloride results in increased activity of protein:
- ATP1A3 (PMID 22750116)
